H 35-25
Rattus norvegicus, Comparative Toxicogenomics Database, MeSH C004380

Interactions in context:
- H 35-25 inhibits the reaction [Isoproterenol results in increased activity of AOC1 protein] (PMID 2860926)
